Regulon: HisR regulon
Organism: Clostridium bolteae ATCC BAA-613
Source: RegPrecise 3
Regulator type: Transcription factor
Regulation mode: repressor
Size: 10 genes in 3 operons
Method: comparative genomics reconstruction; positions are relative to the first gene's start codon
Biological process: Histidine biosynthesis
Effector: Histidine
Regulator family: TrpR
Regulator locus tag: CLOBOL_07128
Regulog: HisR - Clostridia-3

Regulated operons:
- hisX-hisY-hisZ. Site: CGCTTTAGTGTGCTAATATG at -25 (score 5.3). Genes: hisX (CLOBOL_01668): Histidine ABC transporter, histidine-binding protein (TC 3.A.1); hisY (CLOBOL_01669): Histidine ABC transporter, permease protein; hisZ (CLOBOL_01670): Histidine ABC transporter, ATP-binding protein.
- hisZ-hisG-hisD-hisB-hisA-hisIE. Site: CACTTTACCATAGAAAAGCA at -63 (score 4.8). Genes: hisZ (CLOBOL_03939): ATP phosphoribosyltransferase regulatory subunit (EC 2.4.2.17); hisG (CLOBOL_03938): ATP phosphoribosyltransferase catalytic subunit (EC 2.4.2.17); hisD (CLOBOL_03937): Histidinol dehydrogenase (EC 1.1.1.23); hisB (CLOBOL_03936): Imidazoleglycerol-phosphate dehydratase (EC 4.2.1.19); hisA (CLOBOL_03935): Phosphoribosylformimino-5-aminoimidazole carboxamide ribotide isomerase (EC 5.3.1.16); hisIE (CLOBOL_03934): Phosphoribosyl-AMP cyclohydrolase (EC 3.5.4.19) / Phosphoribosyl-ATP pyrophosphatase (EC 3.6.1.31).
- hisR. Site: GACTTTAATATGCTAAAATG at -113 (score 5.5). Genes: hisR (CLOBOL_07128): Predicted histidine repressor, TrpR family.
